A compound

Properties
* Formula: C20H14O7
* Exact mass: 366.0740
* Mol weight: 366.32

Classification
* Lipids > PK  Polyketides > PK12 Flavonoids > PK1206 Rotenoid flavonoids
* Phytochemical compounds > Flavonoids > Isoflavonoids > Rotenones

The compound described above: Pachyrrhizone
KEGG compound C10512

Cross-references
* CAS: 42485-00-7
* PubChem: 12695
* LIPIDMAPS: LMPK12060023
* KNApSAcK: C00002556
* NIKKAJI: J12.346C
